Reaction: L-2-aminoadipate (MNXM1368894) + 4-(2-aminophenyl)-2,4-dioxobutanoate (MNXM466) = 2-oxoadipate (MNXM263) + L-kynurenine (MNXM733142)
Mass and charge balanced.
Compounds:
- L-2-aminoadipate (MNXM1368894; chebi:58672), C6H10NO4, charge -1, SMILES [NH3+][C@@H](CCCC(=O)[O-])C(=O)[O-]
- 4-(2-aminophenyl)-2,4-dioxobutanoate (MNXM466; chebi:58147), C10H8NO4, charge -1, SMILES NC1=C(C(=O)CC(=O)C(=O)[O-])C=CC=C1
- 2-oxoadipate (MNXM263; chebi:57499), C6H6O5, charge -2, SMILES O=C([O-])CCCC(=O)C(=O)[O-]
- L-kynurenine (MNXM733142; chebi:57959), C10H12N2O3, charge 0, SMILES NC1=CC=CC=C1C(=O)C[C@H]([NH3+])C(=O)[O-]

The same reaction in each source database:
- Rhea: 2-oxoadipate + L-kynurenine = 4-(2-aminophenyl)-2,4-dioxobutanoate + L-2-aminoadipate
- SABIO-RK: 2-Oxoadipate + L-Kynurenine = L-2-Aminoadipate + 4-(2-Aminophenyl)-2,4-dioxobutanoate

Names: kynurenine--oxoglutarate transaminase
EC numbers: 2.6.1.7 (kynurenine--oxoglutarate transaminase)
Source identifiers: Rhea 70051, SABIO-RK 12043
MetaNetX MNXR131029
